When to Measure Plasma Homocysteine and how to Place it in Context: The Homocystinurias
When to Measure Plasma Homocysteine and how to Place it in Context: The Homocystinurias. Martina Huemer. J Mother Child. 2020 Nov;24(2):39-46. PMC8518101, F2

Simplified overview of the intracellular processing of Cbl and its intracellular metabolites adenosyl-Cbl and methyl-Cbl. In cblF and cblJ disease, liberation of Cbl from the lysosome and processing to the MMACHC gene product (cblC), which decyanides Cbl, fails. Depending on the locus of the mutation in the MMACHD gene, cblD disease may either affect the synthesis of both adenosyl-and methyl-Cbl or of only one of the pathways. Adenosyl-Cbl is the cofactor for intramitochondrial MMA metabolism by mutase and the cblA and cblB proteins. Methyl-Cbl is cofactor for the remethylation of Hcy to Met by MS (CblG) and MSR (cblE).*Main disorders in this pathway are gastric intrinsic factor deficiency (GIF), Imerslund Graesbeck syndrome (AMN; CUBN) and transcobalamin deficiency (TCN2).

Candidate Homo sapiens genes, from OCR of the figure and alias matching: CBL, CBLC, CBLB, HEY
